mitochondrial import inner membrane translocase subunit TIM50
KEGG ortholog K17496
Symbol: TIM50

## Diseases
3-Methylglutaconic aciduria (H00754)

## Functional classification
KEGG Orthology (KO) > Brite Hierarchies > Protein families: genetic information processing > Mitochondrial biogenesis
KEGG Orthology (KO) > Brite Hierarchies > Protein families: signaling and cellular processes > Transporters
Mitochondrial biogenesis > Mitochondrial protein import machinery > Inner mambrane > TIM23 complex
Transporters > Other transporters > Primary active transporters

## Genes in model organisms
Homo sapiens (human): TIMM50
Mus musculus (house mouse): Timm50
Drosophila melanogaster (fruit fly): ttm2, ttm50, ttm3
Caenorhabditis elegans (nematode): scpl-4
Saccharomyces cerevisiae (budding yeast): TIM50
Arabidopsis thaliana (thale cress): TIM50
Rattus norvegicus (rat): Timm50
Danio rerio (zebrafish): timm50
Schizosaccharomyces pombe (fission yeast): tim50
Oryza sativa japonica (Japanese rice): 4327028, 4339299

## Cross-references
COG: COG5190
GO: 0008320 0030943
TC: 3.A.8.1

## References
Zhang Y et al. Expression and structural characterization of human translocase of inner membrane of mitochondria Tim50. Protein Expr Purif 80:130-7 (2011) PMID:21742040
Guo Y et al. Tim50, a component of the mitochondrial translocator, regulates mitochondrial integrity and cell death. J Biol Chem 279:24813-25 (2004) PMID:15044455
